# (3R)-3-Hydroxyhexanoyl-[acyl-carrier protein]
KEGG compound C05747
Also called: (R)-3-Hydroxyhexanoyl-[acp]; (R)-3-Hydroxyhexanoyl-[acyl-carrier protein]; D-3-Hydroxyhexanoyl-[acp]; D-3-Hydroxyhexanoyl-[acyl-carrier protein]

[Properties]
- Formula: C6H11O2SR

[Reactions]
- (3R)-3-Hydroxyhexanoyl-[acyl-carrier protein] + NADP+ <=> 3-Oxohexanoyl-[acp] + NADPH + H+ (R04953, EC 1.1.1.100, 2.3.1.85)
- (3R)-3-Hydroxyhexanoyl-[acyl-carrier protein] <=> trans-Hex-2-enoyl-[acp] + H2O (R04954, EC 2.3.1.85, 2.3.1.86)

[Pathways]
- Fatty acid biosynthesis (map00061)
- Metabolic pathways (map01100)
- Fatty acid metabolism (map01212)

[Modules]
- Fatty acid biosynthesis, elongation (M00083)

[Classification]
- Lipids > FA  Fatty acyls > FA07 Fatty esters > FA0706 Fatty acyl ACPs

[Comment]
- Generic compound in reaction hierarchy

[Cross-references]
- PubChem: 8042
- ChEBI: 326
